P2CMN (cpd32122) in ModelSEED biochemistry

formula C12H11NO11P, charge -3, mass 376.193; SMILES O=C([O-])c1cc(C(=O)[O-])c[n+]([C@@H]2O[C@H](COP(=O)([O-])[O-])[C@@H](O)[C@H]2O)c1; InChIKey QZWRRRIWSQHKCZ-ZYUZMQFOSA-K

Synonyms: 1-(5-O-phosphonato-beta-D-ribofuranosyl)pyridin-1-ium-3,5-dicarboxylate; dinicotinate mononucleotide(3-); pyridin-1-ium-3,5-dicarboxylate mononucleotide; pyridinium-3,5-dicarboxylate mononucleotide

MetaCyc CPD-20508; ChEBI 137353

Formed in:
- H2CO3 + Deamido-NAD <=> AMP + 2 H+ + P2CMN (rxn46283, EC 2.5.1.143)
- PPi + 5-carboxy-1-(5-O-phospho-beta-D-ribofuranosyl)pyridin-1-ium-3-carbonyl adenylate => ATP + H+ + P2CMN (rxn48107)
Consumed in:
- ATP + L-Cysteine-Desulfurases + P2CMN <=> PPi + AMP + 2 H+ + Thyroglobulin-aminoacrylates + PCTMN (rxn42969, EC 4.4.1.37)
- ATP + P2CMN + [LarE protein]-L-cysteine <=> PPi + AMP + H+ + PCTMN + [LarE protein]-dehydroalanine (rxn53765)